ppp6c (ZFIN:ZDB-GENE-040426-949)
Organism: Danio rerio
Type: Gene Ontology causal activity model

Annotated activities:
- ppp6c acts causally upstream of or within response to yeast [direct assay: PMID 23947337]
Other statements:
- ppp6c has no recorded location [no data found: GO_REF:0000015]